MNXR144891: NADPH quinone oxidoreductase

Reaction: ubiquinol-8 + NADP(+) = ubiquinone-2 + NADPH
Not balanced or not checked.
Compounds:
- ubiquinol-8 (MNXM191; chebi:61682), C49H76O4, charge 0, SMILES COC1=C(O)C(C)=C(C/C=C(\C)CC/C=C(\C)CC/C=C(\C)CC/C=C(\C)CC/C=C(\C)CC/C=C(\C)CC/C=C(\C)CCC=C(C)C)C(O)=C1OC
- NADP(+) (MNXM5; chebi:58349), C21H25N7O17P3, charge -3, SMILES NC(=O)C1=CC=C[N+]([C@@H]2O[C@H](COP(=O)([O-])OP(=O)([O-])OC[C@H]3O[C@@H](N4C=NC5=C4N=CN=C5N)[C@H](OP(=O)([O-])[O-])[C@@H]3O)[C@@H](O)[C@H]2O)=C1
- ubiquinone-2 (MNXM723089; chebi:46372), C19H26O4, charge 0, SMILES COC1=C(OC)C(=O)C(C/C=C(\C)CCC=C(C)C)=C(C)C1=O
- NADPH (MNXM738702; chebi:57783), C21H26N7O17P3, charge -4, SMILES NC(=O)C1=CN([C@@H]2O[C@H](COP(=O)([O-])OP(=O)([O-])OC[C@H]3O[C@@H](N4C=NC5=C4N=CN=C5N)[C@H](OP(=O)([O-])[O-])[C@@H]3O)[C@@H](O)[C@H]2O)C=CC1

The same reaction in each source database:
- ModelSEED rxn13858 (NADPH quinone oxidoreductase; NADPHQO): NADPH + H+ + Q = NADP + Ubiquinol-8
